Class: nuclear hormone receptor

Ligands:
- RJW100 (agonist; pEC50 7.5; human; PMID 21391689)

Target: Steroidogenic factor 1
Family: 5A. Fushi tarazu F1-like receptors
Genes: human NR5A1; mouse Nr5a1; rat Nr5a1